Reactions and transformations of the superoxide anion

Organism: Plasmodium falciparum 3D7
Source: Malaria Parasite Metabolic Pathways (MPMP)

Proteins in the map:
- GPX (EC 2.5.1.18): PF3D7_1419300 (glutathione S-transferase)
- PRX (EC 1.11.1.15): PF3D7_1027300 (peroxiredoxin merozoite capping protein 1); PF3D7_1215000 (thioredoxin peroxidase 2); PF3D7_1438900 (thioredoxin peroxidase 1)
- PRX (EC 1.11.1.9): PF3D7_1212000 (glutathione peroxidase-like thioredoxin peroxidase)
- SOD (EC 1.15.1.1): PF3D7_0814900 (superoxide dismutase [Fe])

Category: Biochemistry > Redox Metabolism
